Gene list: WANG_MIR415
Species: Arabidopsis thaliana
Database: PlantGSEA
Description: Putative targets of miR415 by Wang et al. Prediction and identification of Arabidopsis thaliana microRNAs and their mRNA targets, Genome Biology 2004, 5:R65

Background: A class of eukaryotic non-coding RNAs termed microRNAs (miRNAs) interact with target mRNAs by sequence complementarity to regulate their expression. The low abundance of some miRNAs and their time- and tissue-specific expression patterns make experimental miRNA identification difficult. We present here a computational method for genome-wide prediction of Arabidopsis thaliana microRNAs and their target mRNAs. This method uses characteristic features of known plant miRNAs as criteria to search for miRNAs conserved between Arabidopsis and Oryza sativa. Extensive sequence complementarity between miRNAs and their target mRNAs is used to predict miRNA-regulated Arabidopsis transcripts. Results: Our prediction covered 63% of known Arabidopsis miRNAs and identified 83 new miRNAs. Evidence for the expression of 25 predicted miRNAs came from northern blots, their presence in the Arabidopsis Small RNA Project database, and massively parallel signature sequencing (MPSS) data. Putative targets functionally conserved between Arabidopsis and O. sativa were identified for most newly identified miRNAs. Independent microarray data showed that the expression levels of some mRNA targets anti-correlated with the accumulation pattern of their corresponding regulatory miRNAs. The cleavage of three target mRNAs by miRNA binding was validated in 5' RACE experiments. Conclusions:We identified new plant miRNAs conserved between Arabidopsis and O. sativa and report a wide range of transcripts as potential miRNA targets. Because MPSS data are generated from polyadenylated RNA molecules, our results suggest that at least some miRNA precursors are polyadenylated at certain stages. The broad range of putative miRNA targets indicates that miRNAs participate in the regulation of a variety of biological processes.
Authors: Liming Lai and Xijin Ge
Collection: miRNA

Genes (12):
AT1G02150, AT4G33170, EMB2758, AT4G14050, CSLD6, AT4G14820, AT4G21300, OTP85, AT5G18950, CRR22, AT1G02060, AT1G09900
